# (2R)-4-hydroxy-3-oxo-3,4-dihydro-2H-1,4-benzoxazin-2-yl beta-D-glucopyranoside:oxygen oxidoreductase (7-hydroxylating)
KEGG reaction R08972

Equation:
DIBOA-glucoside + 2-Oxoglutarate + Oxygen <=> TRIBOA-glucoside + Succinate + CO2

Compounds:
- Oxygen (C00007, O2)
- CO2 (C00011, CO2)
- 2-Oxoglutarate (C00026, C5H6O5)
- Succinate (C00042, C4H6O4)
- DIBOA-glucoside (C15772, C14H17NO9)
- TRIBOA-glucoside (C18062, C14H17NO10)

Substrate-product pairs:
- DIBOA-glucoside / TRIBOA-glucoside (RC00490)

Pathways:
- Benzoxazinoid biosynthesis (map00402)
- Biosynthesis of various plant secondary metabolites (map00999)
- Metabolic pathways (map01100)
- Biosynthesis of secondary metabolites (map01110)

Modules:
- Benzoxazinoid biosynthesis, indoleglycerol phosphate => DIMBOA-glucoside (M00952)

Enzymes:
- 1.14.20.3 (5R)-carbapenem-3-carboxylate synthase (EC 1.14.11.59)

Orthologs:
- 2,4-dihydroxy-1,4-benzoxazin-3-one-glucoside dioxygenase (BX6, K13229)

Comment:
- 2-oxoglutarate-dependent dioxygenase BX6

Cross-references:
- RHEA: 32118
